Compound: Pratensein
KEGG compound C10520
Also called: 3'-Hydroxybiochanin A

[Properties]
  Formula: C16H12O6
  Exact mass: 300.0634
  Mol weight: 300.26

[Reactions]
  Biochanin A + [Reduced NADPH---hemoprotein reductase] + Oxygen <=> Pratensein + [Oxidized NADPH---hemoprotein reductase] + H2O (R07776, EC 1.14.14.88)
  Pratensein + [Reduced NADPH---hemoprotein reductase] + Oxygen <=> 5-Hydroxypseudobaptigenin + [Oxidized NADPH---hemoprotein reductase] + 2 H2O (R09602, EC 1.14.19.63, 1.14.21.8)

[Pathways]
  Isoflavonoid biosynthesis (map00943)

[Classification]
  Lipids > PK  Polyketides > PK12 Flavonoids > PK1205 Isoflavonoids
  Phytochemical compounds > Flavonoids > Isoflavonoids > Isoflavones

[Cross-references]
  CAS: 2284-31-3
  PubChem: 12703
  ChEBI: 8359
  LIPIDMAPS: LMPK12050265
  KNApSAcK: C00002563
  J-GLOBAL: J7.387C
